EC 1.1.99.42: 4-pyridoxic acid dehydrogenase (BRENDA)
Reaction: 4-pyridoxate + acceptor = 5-formyl-3-hydroxy-2-methylpyridine-4-carboxylate + reduced acceptor
Class: Oxidoreductases > Acting on the CH-OH group of donors > With unknown physiological acceptors
Synonyms: mlr6739, mlr6792, mlr6793
KEGG pathways: Microbial metabolism in diverse environments; Vitamin B6 metabolism
MetaCyc pathways: vitamin B6 degradation I

Protein in Mesorhizobium loti: Q988H5 [Mukherjee 2007]; padh1 (Q988C9) [Ge 2008, Ge 2010]; Q988H5 (enzyme additionally catalyzes the reaction of EC 1.2.1.100) [Yokochi 2009]
Natural substrates and products in Mesorhizobium loti: 4-pyridoxate + NAD+ -> 5-formyl-3-hydroxy-2-methylpyridine-4-carboxylate + NADH + H+ [Mukherjee 2007]; 4-pyridoxate + 2,6-dichloroindophenol -> 5-formyl-3-hydroxy-2-methylpyridine-4-carboxylate + reduced 2,6-dichloroindophenol [Ge 2008]
Substrates and products in Mesorhizobium loti: very poor activity with substrates pyridoxal, pyridoxine and 4-pyridoxic acid lactone, and simple alpha-hydroxy acids, such as lactic acid and glycolic acid [Ge 2008]; 5-formyl-3-hydroxy-2-methylpyridine-4-carboxylate + NADH + H+ -> 4-pyridoxate + NAD+ [Yokochi 2009]; enzyme catalyzes practically irreversible oxidation of 5-formyl-3-hydroxy-2-methylpyridine-4-carboxylate by NAD+ to 3-hydroxy-2-methyl-pyridine 4, 5-dicarboxylic acid, i.e. reaction of EC 1.2.1.100, and practically irreversible reduction of 5-formyl-3-hydroxy-2-methylpyridine-4-carboxylate by NADH to 4-pyridoxic acid. When the enzyme reaction is started with the combination of 5-formyl-3-hydroxy-2-methylpyridine-4-carboxylate and NAD+ or that of 5-formyl-3-hydroxy-2-methylpyridine-4-carboxylate and NADH, 3-hydroxy-2-methylpyridine-4,5-dicarboxylate and 4-pyridoxic acid are produced in an almost equimolar ratio throughout the reaction [Yokochi 2009]
Cofactors in Mesorhizobium loti: NAD+ [Mukherjee 2007]; FAD (1 mol of FAD per mol of subunit. Purified protein is yellowish and shows absorption maxima near 380nm and 455 nm) [Ge 2008]; NADH [Yokochi 2009]
KM in Mesorhizobium loti: 0.0058 mM for 4-pyridoxate (pH 8.0, temperature not specified in the publication) [Mukherjee 2007]; 0.0066 mM for NAD+ (pH 8.0, temperature not specified in the publication) [Mukherjee 2007]; 0.029 mM for 4-pyridoxate (pH 8.0, temperature not specified in the publication) [Ge 2008]; 0.0124 mM for NADH (wild-type, pH 8.0, 30°C) [Yokochi 2009]; 0.02 mM for 5-formyl-3-hydroxy-2-methylpyridine-4-carboxylate (mutant E149Q, pH 8.0, 30°C) [Yokochi 2009]; 0.0249 mM for 5-formyl-3-hydroxy-2-methylpyridine-4-carboxylate (wild-type, pH 8.0, 30°C) [Yokochi 2009]; 0.026 mM for NADH (mutant E149Q, pH 8.0, 30°C) [Yokochi 2009]; 0.03 mM for 5-formyl-3-hydroxy-2-methylpyridine-4-carboxylate (mutant E149Q, pH 5.0, 30°C) [Yokochi 2009]; 0.033 mM for NADH (mutant E149Q, pH 5.0, 30°C) [Yokochi 2009]
kcat in Mesorhizobium loti: 0.01 s-1 for NAD+ (pH 8.0, temperature not specified in the publication) [Mukherjee 2007]; 11 s-1 for 4-pyridoxate (pH 8.0, temperature not specified in the publication) [Ge 2008]; 78 s-1 for 5-formyl-3-hydroxy-2-methylpyridine-4-carboxylate (mutant E149Q, pH 8.0, 30°C) [Yokochi 2009]; 217 s-1 for 5-formyl-3-hydroxy-2-methylpyridine-4-carboxylate (wild-type, pH 8.0, 30°C) [Yokochi 2009]; 300 s-1 for 5-formyl-3-hydroxy-2-methylpyridine-4-carboxylate (mutant E149Q, pH 5.0, 30°C) [Yokochi 2009]
Specific activity in Mesorhizobium loti: 11.9 µmol/min/mg (pH 8.0, temperature not specified in the publication) [Ge 2008]
Function in Mesorhizobium loti: physiological function (contrary to wild-type, mlr6793-disruptant cells cannot grow on pyridoxine, 4-pyridoxic acid or 5-formyl-3-hydroxy-2-methylpyridine-4-carboxylate as sole carbon and nitrogen source) [Yokochi 2009]
Localisation in Mesorhizobium loti: membrane [Ge 2008]; membrane (recombinant enzyme in Escherichia coli, integral monotopic protein, protruding into a cytoplasm side from the bacterial membrane) [Ge 2010]
Variants in Mesorhizobium loti: E149Q (mutant shows a showed a different pH optimum depending on the cosubstrate. With NAD+, the mutant shows very low activity with an optimum pH at 8.5 in the universal buffer. In contrast, the optimum pH is 5.5 with NADH) [Yokochi 2009]; H137L (almost complete loss of activity) [Yokochi 2009]; deletion or mutation of a deduced transmembrane segment in 4-pyridoxic acid dehydrogenase makes it an inclusion body upon expression in Escherichia coli, and the enzyme protein is not found in the cell membrane [Ge 2010]
Subunits in Mesorhizobium loti: x * 33000, calculated [Mukherjee 2007]; monomer (1 * 59000, SDS-PAGE, 1 * 58921, calculated) [Ge 2008]; dimer (2 * 38900, SDS-PAGE, 2 * 33060, calculated from sequence, 2 * 33121, TOF-MS) [Yokochi 2009]
Molecular weight in Mesorhizobium loti: 54000 Da (sucrose density centrifugation) [Ge 2008]; 57000 Da (gel filtration) [Ge 2008]; 59100 Da (gel filtration) [Yokochi 2009]
pH optimum in Mesorhizobium loti: 8.5 [Ge 2008]; 8 [Yokochi 2009]
Temperature optimum in Mesorhizobium loti: 30 °C [Ge 2008]; 55 °C [Yokochi 2009]
Temperature range in Mesorhizobium loti: 55 °C (54% of maximum activity) [Ge 2008]
Thermal stability in Mesorhizobium loti: 40 °C (stable for 10 min) [Ge 2008]
Cloning in Mesorhizobium loti: expression in Escherichia coli [Mukherjee 2007, Ge 2008, Ge 2010]
Names used in Mesorhizobium loti: mlr6739 [Mukherjee 2007, Yokochi 2009]; mlr6792 [Ge 2008, Ge 2010]

Protein in Pseudomonas sp. MA-1: studied in [Yagi 1983, Lee 1986]
Substrates and products in Pseudomonas sp. MA-1: 4-pyridoxate + 2,6-dichloroindophenol -> 5-formyl-3-hydroxy-2-methylpyridine-4-carboxylate + reduced 2,6-dichloroindophenol [Yagi 1983]; 4-pyridoxate + phenazine methosulfate -> 5-formyl-3-hydroxy-2-methylpyridine-4-carboxylate + reduced phenazine methosulfate [Yagi 1983]; 2,6-dichloroindophenol, phenazine methosulfate, and menadione are effective electron acceptors. Ubiquinones are less active, while NAD, FAD, and O2 are inactive. In membrane fractions, oxygen supports 4-pyridoxic acid oxidation via a CN--sensitive electron transport chain [Yagi 1983]; 5-formyl-3-hydroxy-2-methylpyridine-4-carboxylate + NADH + H+ -> 4-pyridoxate + NAD+ [Lee 1986]; enzyme catalyzes with equal facility both the oxidation of formyl-3-hydroxy-2-methylpyridine-4-carboxylic-acid by NAD+ to 3-hydroxy-2-methylpyridine-4,5-dicarboxylic acid, i.e. reaction of EC 1.2.1.100, and the reduction of formyl-3-hydroxy-2-methylpyridine-4-carboxylic-acid by NADH to 4-pyridoxic acid. No oxidation of 4-pyridoxic acid is observed [Lee 1986]
Cofactors in Pseudomonas sp. MA-1: FAD [Yagi 1983]
Inhibitors (-) in Pseudomonas sp. MA-1: not inhibitory: cyanide [Yagi 1983]
KM in Pseudomonas sp. MA-1: 0.0084 mM for 4-pyridoxate (electron acceptor phenazine methosulfate, pH 8.0, 25°C) [Yagi 1983]; 0.0093 mM for 4-pyridoxate (electron acceptor 2,6-dichloroindophenol, pH 8.0, 25°C) [Yagi 1983]
Expression in Pseudomonas sp. MA-1: up-regulated (expression is induced in response to growth on pyridoxine) [Lee 1986]
Subunits in Pseudomonas sp. MA-1: dimer [Lee 1986]
Molecular weight in Pseudomonas sp. MA-1: undenatured preparations aggregate readily, leading to mass values of 148,000, 470,000, and more than 670000 obtained by density gradient centrifugation or by gel filtration [Yagi 1983]; 61000 Da (and 63000, PAGE) [Yagi 1983]; 63000 Da (and 61000, PAGE) [Yagi 1983]; 65000 Da [Lee 1986]
pH optimum in Pseudomonas sp. MA-1: 8 [Yagi 1983]; 7.8-8.5 [Lee 1986]
Storage in Pseudomonas sp. MA-1: 4°C, half-life 3 days in absence of glycerol. In presence of glycerol 0-20% of the activity is lost in 1 week [Yagi 1983]
Purification in Pseudomonas sp. MA-1: from Pseudomonas MA-1 grown with pyridoxine as a sole source of carbon and nitrogen [Yagi 1983]

Protein in Mesorhizobium japonicum: fhmpcd1 (Q988C8) (enzyme additionally catalyzes the reaction of EC 1.2.1.100) [Mugo 2015]
Substrates and products in Mesorhizobium japonicum: 4-pyridoxate + NAD+ -> 5-formyl-3-hydroxy-2-methylpyridine-4-carboxylate + NADH + H+ [Mugo 2015]; enzyme catalyzes oxidation of the hemiacetal form of 5-formyl-3-hydroxy-2-methylpyridine-4-carboxylate to 3-hydroxy-2-methylpyridine-4,5-dicarboxylate with NAD+, reaction of EC 1.2.1.100, and reduction of an aldehyde form of 5-formyl-3-hydroxy-2-methylpyridine-4-carboxylate to 4-pyridoxic acid with NADH. The Ser-His-Glu catalytic triad facilitates the two-way reactions. Ser116 assists protonation of His137 to drive the reduction reaction. His137 acts as a catalytic base to abstract a proton during oxidation. Glu149 likely neutralizes the positive charge on His137 after the deprotonation of the substrate [Mugo 2015]
Cofactors in Mesorhizobium japonicum: NAD+ [Mugo 2015]
pH optimum in Mesorhizobium japonicum: 8 [Mugo 2015]
Crystal structure in Mesorhizobium japonicum: structure determined by molecular replacement, to 1. 55 A resolution. Residues Ser116, His137 and Glu149 are connected by a hydrogen bonding network forming a catalytic triad [Mugo 2015]
Cloning in Mesorhizobium japonicum: expression in Escherichia coli [Mugo 2015]
Names used in Mesorhizobium japonicum: mlr6793 [Mugo 2015]

Protein in Mesorhizobium loti MAFF303099: Q988H5 [Mukherjee 2007]; padh1 (Q988C9) [Ge 2008, Ge 2010]; Q988H5 (enzyme additionally catalyzes the reaction of EC 1.2.1.100) [Yokochi 2009]
Natural substrates and products in Mesorhizobium loti MAFF303099: 4-pyridoxate + NAD+ -> 5-formyl-3-hydroxy-2-methylpyridine-4-carboxylate + NADH + H+ [Mukherjee 2007]; 4-pyridoxate + 2,6-dichloroindophenol -> 5-formyl-3-hydroxy-2-methylpyridine-4-carboxylate + reduced 2,6-dichloroindophenol [Ge 2008]
Substrates and products in Mesorhizobium loti MAFF303099: very poor activity with substrates pyridoxal, pyridoxine and 4-pyridoxic acid lactone, and simple alpha-hydroxy acids, such as lactic acid and glycolic acid [Ge 2008]; 5-formyl-3-hydroxy-2-methylpyridine-4-carboxylate + NADH + H+ -> 4-pyridoxate + NAD+ [Yokochi 2009]; enzyme catalyzes practically irreversible oxidation of 5-formyl-3-hydroxy-2-methylpyridine-4-carboxylate by NAD+ to 3-hydroxy-2-methyl-pyridine 4, 5-dicarboxylic acid, i.e. reaction of EC 1.2.1.100, and practically irreversible reduction of 5-formyl-3-hydroxy-2-methylpyridine-4-carboxylate by NADH to 4-pyridoxic acid. When the enzyme reaction is started with the combination of 5-formyl-3-hydroxy-2-methylpyridine-4-carboxylate and NAD+ or that of 5-formyl-3-hydroxy-2-methylpyridine-4-carboxylate and NADH, 3-hydroxy-2-methylpyridine-4,5-dicarboxylate and 4-pyridoxic acid are produced in an almost equimolar ratio throughout the reaction [Yokochi 2009]

References:
[Mugo 2015] Mugo, A.N.; Kobayashi, J.; Mikami, B.; Yoshikane, Y.; Yagi, T.; Ohnishi, K. Crystal structure of 5-formyl-3-hydroxy-2-methylpyridine 4-carboxylic acid 5-dehydrogenase, an NAD+-dependent dismutase from Mesorhizobium loti (2015), Biochem. Biophys. Res. Commun., 456, 35-40 .
[Mukherjee 2007] Mukherjee, T.; Kinsland, C.; Begley, T.P. PLP catabolism identification of the 4-pyridoxic acid dehydrogenase gene in Mesorhizobium loti MAFF303099 (2007), Bioorg. Chem., 35, 458-464 .
[Ge 2008] Ge, F.; Yokochi, N.; Yoshikane, Y.; Ohnishi, K.; Yagi, T. Gene identification and characterization of the pyridoxine degradative enzyme 4-pyridoxic acid dehydrogenase from the nitrogen-fixing symbiotic bacterium Mesorhizobium loti MAFF303099 (2008), J. Biochem., 143, 603-609 .
[Yokochi 2009] Yokochi, N.; Yoshikane, Y.; Matsumoto, S.; Fujisawa, M.; Ohnishi, K.; Yagi, T. Gene identification and characterization of 5-formyl-3-hydroxy-2-methylpyridine 4-carboxylic acid 5-dehydrogenase, an NAD+-dependent dismutase (2009), J. Biochem., 145, 493-503 .
[Ge 2010] Ge, F.; Yagi, T. Topology of 4-pyridoxic acid dehydrogenase in transformed Escherichia coli cells (2010), J. Biochem., 147, 291-295 .
[Yagi 1983] Yagi, T.; Kishore, G.M.; Snell, E.E. The bacterial oxidation of vitamin B6. 4-Pyridoxic acid dehydrogenase a membrane-bound enzyme from Pseudomonas MA-1 (1983), J. Biol. Chem., 258, 9419-9425 .
[Lee 1986] Lee, Y.; Nelson, M.; Snell, E. Enzymes of vitamin B6 degradation. Purification and properties of isopyridoxal dehydrogenase and 5-formyl-3-hydroxy-2-methylpyridine-4-carboxylic-acid dehydrogenase (1986), J. Biol. Chem., 261, 15106-15111 .